Curated lipid reactions of one Mycobacterium tuberculosis H37Rv enzyme (SwissLipids):

1. hexadecanoyl-CoA + alpha,alpha-trehalose => 2-O-hexadecanoyl-alpha,alpha-trehalose + CoA (RHEA:44053)
2. hexadecanoyl-CoA + 2-O-hexadecanoyl-alpha,alpha-trehalose => 2-O,3-O-dihexadecanoyl-alpha,alpha-trehalose + CoA (RHEA:44057)

The entry described above is papA3 (Acyltransferase PapA3, P9WIK5), Mycobacterium tuberculosis H37Rv.